dichlobanil
Homo sapiens, Comparative Toxicogenomics Database, MeSH C055869

Interactions in context:
- CYP2A6 protein results in increased metabolism of dichlobanil (PMID 12464242)
